A drug

[Properties]
- Formula: (C8H17N5. HCl)n

[Efficacy]
- Antiseptic

This drug is Polihexanide hydrochloride (USAN).
KEGG drug D08399
Also called: Polyhexanide; Akantior (TN); Lavasept (TN)

[Classification]
- Anatomical Therapeutic Chemical (ATC) classification > D DERMATOLOGICALS > D08 ANTISEPTICS AND DISINFECTANTS > D08A ANTISEPTICS AND DISINFECTANTS > D08AC Biguanides and amidines > D08AC05 Polihexanide
- Anatomical Therapeutic Chemical (ATC) classification > S SENSORY ORGANS > S01 OPHTHALMOLOGICALS > S01A ANTIINFECTIVES > S01AX Other antiinfectives > S01AX24 Polihexanide
- New drug approvals in Europe [br08329.html] > European public assessment reports (EPAR) authorised medicine
- New drug approvals in the USA, Europe and Japan [br08328.html] > Approval dates by FDA, EMA and PMDA

[Comment]
- Biguanide
- Treatment of Acanthamoeba keratitis
- ATC code: D08AC05 S01AX24
- Chemical structure group: DG03374

[Cross-references]
- CAS: 32289-58-0
- PubChem: 96025085
- ChEBI: 149534
